# 1-Dehydroprogesterone
KEGG compound C14677
Also called: Delta1-Progesterone; Pregna-1,4-diene-3,20-dione

Properties:
Formula: C21H28O2
Exact mass: 312.2089
Mol weight: 312.4458

Classification:
Lipids > ST  Sterol lipids > ST02 Steroids > ST0203 C21 steroids (gluco/mineralocorticoids, progestogins) and derivatives

Cross-references:
CAS: 1162-54-5
PubChem: 17395676
ChEBI: 34073
LIPIDMAPS: LMST02030147
NIKKAJI: J662.264J
